teichoic acid glycerol-phosphate transferase
EC 2.7.8.45
Class: Transferases > Transferring phosphorus-containing groups > Transferases for other substituted phosphate groups
Systematic name: CDP-glycerol:4-O-[(2R)-1-glycerophospho]-N-acetyl-beta-D-mannosaminyl-(1->4)-N-acetyl-alpha-D-glucosaminyl-diphospho-ditrans,octacis-undecaprenol glycerophosphotransferase
Also called: tarF (gene name) (ambiguous); teichoic acid glycerol-phosphate primase

## Reaction
CDP-glycerol + 4-O-[(2R)-1-glycerophospho]-N-acetyl-beta-D-mannosaminyl-(1->4)-N-acetyl-alpha-D-glucosaminyl-diphospho-ditrans,octacis-undecaprenol = CDP + 4-O-di[(2R)-1-glycerophospho]-N-acetyl-beta-D-mannosaminyl-(1->4)-N-acetyl-alpha-D-glucosaminyl-diphospho-ditrans,octacis-undecaprenol

## Reactions in KEGG
CDP-glycerol + 4-O-[(2R)-1-Glycerophospho]-N-acetyl-beta-D-mannosaminyl-(1->4)-N-acetyl-alpha-D-glucosaminyl-diphospho-ditrans,octacis-undecaprenol <=> CMP + 4-O-Di[(2R)-1-glycerophospho]-N-acetyl-beta-D-mannosaminyl-(1->4)-N-acetyl-alpha-D-glucosaminyl-diphospho-ditrans,octacis-undecaprenol (R11612)
CDP-glycerol + 4-O-[(2R)-1-Glycerophospho]-N-acetyl-beta-D-mannosaminyl-(1->4)-N-acetyl-alpha-D-glucosaminyl-diphospho-ditrans,octacis-undecaprenol <=> CMP + G13172 (R12868)

## Substrates
CDP-glycerol; 4-O-[(2R)-1-glycerophospho]-N-acetyl-beta-D-mannosaminyl-(1->4)-N-acetyl-alpha-D-glucosaminyl-diphospho-ditrans,octacis-undecaprenol

## Products
CDP; 4-O-di[(2R)-1-glycerophospho]-N-acetyl-beta-D-mannosaminyl-(1->4)-N-acetyl-alpha-D-glucosaminyl-diphospho-ditrans,octacis-undecaprenol

## Pathways
Teichoic acid biosynthesis (map00552)

## Comment
Involved in the biosynthesis of teichoic acid linkage units in the cell walls of some bacteria such as Staphylococcus aureus. This enzyme adds a second glycerol unit to the disaccharide linker of the teichoic acid. cf. EC 2.7.8.12, teichoic acid poly(glycerol phosphate) polymerase.

## Orthologs
teichoic acid glycerol-phosphate transferase (tarF, K21591)

## History
EC 2.7.8.45 created 2017

## References
Brown S et al. A revised pathway proposed for Staphylococcus aureus wall teichoic acid biosynthesis based on in vitro reconstitution of the intracellular steps. Chem Biol 15:12-21 (2008) PMID:18215769
Brown S et al. Staphylococcus aureus and Bacillus subtilis W23 make polyribitol wall teichoic acids using different enzymatic pathways. Chem Biol 17:1101-10 (2010) PMID:21035733
